Text mining of the figure suggests these Homo sapiens genes: MAPK10, MAPK8, IRS1, MAPK9, CISH, IKBKB

Caption: (A) Insulin binding to its receptor stimulates tyrosine phosphorylation and activation of IRS-1 in adipocytes and myocytes. The resultant signaling cascade leads to GLUT4 sequestration vesicle trafficking to the plasma membrane, allowing for glucose entry into the cell. (B) Inflammation promotes insulin resistance by interfering with this pathway. Specifically, JNK and IKKβ inactivate IRS-1 via serine phosphorylation, while SOCS proteins prevent IRS-1 tyrosine phosphorylation and promote IRS-1 ubiquitination and subsequent degradation.
Paper: Colchicine to decrease NLRP3-activated inflammation and improve obesity-related metabolic dysregulation. Andrew P. Demidowich, et al. Med Hypotheses. ;92:67-73. PMC4890167, F1
Pathway figure: Insulin binding to its receptor stimulates tyrosine phosphorylation and activation of IRS-1 in adipocytes and myocytes
